Regulator: HDGF (heparin binding growth factor)
Species: Homo sapiens
Database: CollecTRI2
Regulator class: DNA-binding transcription factor
Content: signed links from curated resources and from text mining of abstracts (ExTRI2); counts in brackets are statements of an increase or a decrease

Activated targets (41):
- ACTA1 (actin alpha 1, skeletal muscle): ExTRI2; PMID 30513684
- AKT1 (AKT serine/threonine kinase 1): ExTRI2; PMID 22819846
- BCL2 (BCL2 apoptosis regulator): ExTRI2; PMID 27692835, 23305559
- CCND1 (cyclin D1): ExTRI2 (4 up, 0 down); PMID 35351053, 24986090, 34774047
- CDC42 (cell division cycle 42): ExTRI2; PMID 33239755
- COL1A1 (collagen type I alpha 1 chain): ExTRI2; PMID 19913322
- CTNNB1 (catenin beta 1): ExTRI2 (5 up, 1 down); PMID 26296979, 31032220, 24986090, 28751441
- DDX5 (DEAD-box helicase 5): ExTRI2; PMID 36148951
- DES (desmin): ExTRI2; PMID 30513684
- ENO2 (enolase 2): ExTRI2; PMID 31582403
- FAP (fibroblast activation protein alpha): ExTRI2; PMID 30513684
- FLI1 (Fli-1 proto-oncogene, ETS transcription factor): ExTRI2; PMID 23878072
- HIF1A (hypoxia inducible factor 1 subunit alpha): ExTRI2; PMID 31711427
- IL1B (interleukin 1 beta): ExTRI2; PMID 33063394
- IL4 (interleukin 4): ExTRI2 (2 up, 0 down); PMID 35973634
- IL6 (interleukin 6): ExTRI2 (3 up, 0 down); PMID 29467272, 33063394
- JUN (Jun proto-oncogene, AP-1 transcription factor subunit): ExTRI2; PMID 35351053
- KRAS (KRas proto-oncogene, GTPase): ExTRI2 (2 up, 0 down); PMID 36574142
- MIR3137 (microRNA 3137): ExTRI2; PMID 37652516
- MIR6072 (microRNA 6072): ExTRI2; PMID 37652516
- MMP2 (matrix metallopeptidase 2): ExTRI2; PMID 29300772
- MMP9 (matrix metallopeptidase 9): ExTRI2; PMID 29300772
- MYC (MYC proto-oncogene, bHLH transcription factor): ExTRI2; PMID 24986090
- MYD88 (MYD88 innate immune signal transduction adaptor): ExTRI2; PMID 34273665
- NFKBIA (NFKB inhibitor alpha): ExTRI2; PMID 19710540
- NUCLEOLIN (nucleolin multifunctional protein): ExTRI2 (2 up, 0 down); PMID 34273665, 25938538
- OLR1 (oxidized low density lipoprotein receptor 1): ExTRI2 (3 up, 0 down); PMID 34273665
- PRKCE (protein kinase C epsilon): ExTRI2; PMID 29358952
- RAC1 (Rac family small GTPase 1): ExTRI2; PMID 33239755
- S100A4 (S100 calcium binding protein A4): ExTRI2; PMID 30513684
- SCNN1G (sodium channel epithelial 1 subunit gamma): ExTRI2; PMID 30513684
- SLC17A5 (solute carrier family 17 member 5): ExTRI2; PMID 33063394
- SLC2A4 (solute carrier family 2 member 4): ExTRI2; PMID 31582403
- SNAI1 (snail family transcriptional repressor 1): ExTRI2; PMID 29300772
- SNAI2 (snail family transcriptional repressor 2): ExTRI2; PMID 29300772
- TGFB1 (transforming growth factor beta 1): ExTRI2 (3 up, 0 down); PMID 19913322, 24986090
- TLR4 (toll like receptor 4): ExTRI2; PMID 34273665
- TNF (tumor necrosis factor): ExTRI2; PMID 33063394
- VEGFA (vascular endothelial growth factor A): ExTRI2, TRRUST (14 up, 0 down); PMID 14662017, 21302807, 26637859, 31711427, 19432814, 30513684, 26081074
- VEGFB (vascular endothelial growth factor B): TRRUST; PMID 14662017
- VIM (vimentin): ExTRI2, TRRUST (5 up, 0 down); PMID 22247069, 29300772, 24986090

Repressed targets (12):
- CDH2 (cadherin 2): ExTRI2 (1 up, 1 down); PMID 24986090, 29300772
- PIK3R1 (phosphoinositide-3-kinase regulatory subunit 1): ExTRI2; PMID 21567096
- CDH1 (cadherin 1): ExTRI2, TRRUST (0 up, 5 down); PMID 22247069, 24986090, 29300772
- BAX (BCL2 associated X, apoptosis regulator): ExTRI2; PMID 27692835
- FAS (Fas cell surface death receptor): ExTRI2, TRRUST, NTNU Curated (1 up, 3 down); PMID 19710540
- HTT (huntingtin): ExTRI2; PMID 37580082
- BTK (Bruton tyrosine kinase): ExTRI2; PMID 37025922
- RHOA (ras homolog family member A): ExTRI2 (0 up, 2 down); PMID 36574142
- SERPINE1 (serpin family E member 1): ExTRI2; PMID 21567096
- SLC22A6 (solute carrier family 22 member 6): ExTRI2; PMID 29795395
- SMYD1 (SET and MYND domain containing 1): ExTRI2, TRRUST (0 up, 4 down); PMID 19162039, 17974029, 29321480
- ALCAM (activated leukocyte cell adhesion molecule): ExTRI2 (0 up, 2 down); PMID 33239755

Targets with no sign in the literature, given a positive sign by the database's default rules (2):
- METTL3 (methyltransferase 3, N6-adenosine-methyltransferase complex catalytic subunit): ExTRI2; PMID 31582403
- STAT3 (signal transducer and activator of transcription 3): ExTRI2; PMID 34376200
